fabB (3-oxoacyl-[acyl-carrier-protein] synthase 1, P0A953), Escherichia coli K-12
============================================================

Lipid metabolism enzyme curated in SwissLipids (SLP:000001786). Curated reactions: 6.

1. tetradecanoyl-[ACP] + H+ + malonyl-[ACP] => 3-oxohexadecanoyl-[ACP] + holo-[ACP] + CO2 (RHEA:41901)
2. 1 malonyl-[ACP] + 1 H+ + 1 (7Z)-tetradecenoyl-[ACP] => 1 holo-[ACP] + 1 CO2 + 1 3-oxo-(9Z)-hexadecenoyl-[ACP] (RHEA:54925)
3. H+ + malonyl-[ACP] + dodecanoyl-[ACP] => holo-[ACP] + 3-oxotetradecanoyl-[ACP] + CO2 (RHEA:41885)
4. H+ + hexanoyl-[ACP] + malonyl-[ACP] => CO2 + 3-oxooctanoyl-[ACP] + holo-[ACP] (RHEA:41837)
5. H+ + malonyl-[ACP] + octanoyl-[ACP] => holo-[ACP] + CO2 + 3-oxodecanoyl-[ACP] (RHEA:41853)
6. decanoyl-[ACP] + malonyl-[ACP] + H+ => 3-oxododecanoyl-[ACP] + CO2 + holo-[ACP] (RHEA:41869)